Level of organisation: Tissue
Organ: blood
Component: object Luteinizing hormone (CHEBI:81568), action increased
Upstream events: Decreased, Testosterone binding to androgen receptor (hypothalamus)
Downstream events: Increase, Hyperplasia (Leydig cells)

Name: Increased, Luteinizing hormone (LH)
Key event 754, AOP-Wiki

Part of:
- Decrease in androgen receptor activity leading to Leydig cell tumors (in rat) (AOP 111, as key event)